hPRC1L complex

Organism: Homo sapiens

Subunits
Polycomb complex protein BMI-1 (BMI1, UniProt P35226). Component of a Polycomb group (PcG) multiprotein PRC1-like complex, a complex class required to maintain the transcriptionally repressive state of many genes, including Hox genes, throughout development. PcG PRC1 complex acts via chromatin remodeling and modification of histones; it mediates monoubiquitination of histone H2A 'Lys-119', rendering chromatin heritably changed in its expressibility. In the PRC1 complex, it is required to stimulate the E3 ubiquitin-protein ligase activity of RNF2/RING2.
Polyhomeotic-like protein 2 (PHC2, UniProt Q8IXK0). Component of a Polycomb group (PcG) multiprotein PRC1-like complex, a complex class required to maintain the transcriptionally repressive state of many genes, including Hox genes, throughout development. PcG PRC1 complex acts via chromatin remodeling and modification of histones; it mediates monoubiquitination of histone H2A 'Lys-119', rendering chromatin heritably changed in its expressibility.
E3 ubiquitin-protein ligase RING1 (RING1, UniProt Q06587), EC 6.3.2.-. Constitutes one of the E3 ubiquitin-protein ligases that mediate monoubiquitination of 'Lys-119' of histone H2A, thereby playing a central role in histone code and gene regulation. H2A 'Lys-119' ubiquitination gives a specific tag for epigenetic transcriptional repression and participates in X chromosome inactivation of female mammals. Essential component of a Polycomb group (PcG) multiprotein PRC1-like complex, a complex class required to maintain the transcriptionally repressive state of many genes, including Hox genes, throughout development. PcG PRC1 complex acts via chromatin remodeling and modification of histones, rendering chromatin heritably changed in its expressibility. Compared to RNF2/RING2, it does not have the main E3 ubiquitin ligase activity on histone H2A, and it may rather act as a modulator of RNF2/RING2 activity.
E3 ubiquitin-protein ligase RING2 (RNF2, UniProt Q99496), EC 6.3.2.-. E3 ubiquitin-protein ligase that mediates monoubiquitination of 'Lys-119' of histone H2A, thereby playing a central role in histone code and gene regulation. H2A 'Lys-119' ubiquitination gives a specific tag for epigenetic transcriptional repression and participates in X chromosome inactivation of female mammals. May be involved in the initiation of both imprinted and random X inactivation. Essential component of the Polycomb group (PcG) multiprotein PRC1 complex, a complex required to maintain the transcriptionally repressive state of many genes, including Hox genes, throughout development. PcG PRC1 complex act via chromatin remodeling and modification of histones, rendering chromatin heritably changed in its expressibility. E3 ubiquitin- protein ligase activity is enhanced by BMI1/PCGF4. Acts as the main E3 ubiquitin ligase on histone H2A of the PRC1 complex, while RING1 may rather act as a modulator of RNF2/RING2 activity